Pathway figure: ERK/MAPK signaling pathway
Paper: The use of variations in proteomes to predict, prevent, and personalize treatment for clinically nonfunctional pituitary adenomas. Xianquan Zhan, et al. EPMA J. 2010 Sep;1(3):439-459. PMC3405333, Fig. 10
Text mining of the figure suggests these Homo sapiens genes: BRAF, MOS, BAD, EIF4E, SRF

Caption: ERK/MAPK signaling pathway. Red label = upregulated, green label = downregulated. The various shapes of nodes denote the different functions. A duplicated shape means this node contains multiple components. An arrow denotes the pathway direction. A line with a small circle denotes a biological result. Reproduced from Zhan and Desiderio [], with permission from BioMed Central open access journal; copyright remains with the authors
